# POMP
Organism: Homo sapiens
Identifier: Q9Y244
Protein name: Proteasome maturation protein

Regulation collected from pathway and interaction resources:
- Signalling regulators without a cited paper, each inhibits POMP: SNCA [Wang]
- Binding partners, no direction known: KCNA10 [BioGRID, HPRD, Lit-BM-17; PMID 12060596]; PSMA1 [HINT, Lit-BM-17, Wang; PMID 17948026, 29568061, 33961781, 35271311, 38600324, 26186194]; PSMA2 [BioGRID, HINT, Wang; PMID 10973495, 33961781, 38600324]; PSMA3 [HINT, SPIKE, Wang; PMID 17948026, 38600324]; PSMA4 [HINT, IntAct, SPIKE, Wang; PMID 17948026, 33961781, 38600324]; PSMA5 [HINT, Wang; PMID 33961781, 35271311, 38600324]; PSMA6 [HINT, Wang; PMID 17948026, 35271311, 38600324]; PSMA7 [HINT, IntAct, Lit-BM-17, SPIKE, Wang; PMID 17948026, 33961781, 38600324, 17189198]; PSMB1 [HINT, HPRD, IntAct, Lit-BM-17, SPIKE, Wang; PMID 14733938, 17506986, 17948026, 33961781, 35271311, 38600324]; PSMB2 [HINT, IntAct, Lit-BM-17, SPIKE, Wang; PMID 17948026, 33961781, 35271311, 38600324, 17189198]; PSMB3 [HINT, IntAct, Lit-BM-17, SPIKE, Wang; PMID 17948026, 33961781, 35271311, 38600324, 25416956, 17189198]; PSMB4 [HINT, IntAct, Lit-BM-17, SPIKE, Wang; PMID 17948026, 33961781, 17189198, 26186194]; PSMB5 [HINT, HPRD, IntAct, Lit-BM-17, SPIKE, Wang; PMID 14733938, 15944226, 17948026, 35271311, 38600324, 17189198, 20980621]; PSMB6 [HINT, HPRD, IntAct, Lit-BM-17, SPIKE, Wang; PMID 14733938, 17948026, 35271311, 38600324]; PSMB7 [HINT, HPRD, IntAct, Lit-BM-17, SPIKE, Wang; PMID 14733938, 17948026, 33961781, 35271311, 38600324, 26186194]; PSMB8 [HINT, Lit-BM-17, Wang; PMID 15944226, 17948026, 33961781]; PSMB9 [HINT, IntAct, Lit-BM-17, SPIKE, Wang; PMID 14733938, 17506986, 17948026, 30833792, 33961781, 26186194]

Intercellular roles and location: intracellular